# Desloratadine H1-Antihistamine Action (SMP0060201, PW061150)

Organism: Homo sapiens
Category: Metabolite Pathway / Drug Action

## Summary
Desloratadine is a second-generation tricyclic H1-antihistamine. It has also been labeled as a third-generation antihistamine because it is developed from a second-generation antihistamine (loratadine). H1-antihistamines interfere with the agonist action of histamine at the H1 receptor and are administered to attenuate inflammatory process in order to treat conditions such as allergic rhinitis, allergic conjunctivitis, and urticaria. Reducing the activity of the NF-κB immune response transcription factor through the phospholipase C and the phosphatidylinositol (PIP2) signalling pathways also decreases antigen presentation and the expression of pro-inflammatory cytokines, cell adhesion molecules, and chemotactic factors. Furthermore, lowering calcium ion concentration leads to increased mast cell stability which reduces further histamine release. First-generation antihistamines readily cross the blood-brain barrier and cause sedation and other adverse central nervous system (CNS) effects (e.g. nervousness and insomnia). Second-generation antihistamines are more selective for H1-receptors of the peripheral nervous system (PNS) and do not cross the blood-brain barrier. Consequently, these newer drugs elicit fewer adverse drug reactions.

## Reactions
1. Transport: Calcium [Endoplasmic Reticulum] => Calcium [Cytoplasm]; transporter: Inositol 1,4,5-trisphosphate receptor type 1 (ITPR1)
2. Histamine H1 receptor (Homo sapiens)_Gαq (Homo sapiens)_Guanosine diphosphate_Gβγ (Homo sapiens) (HRH1, GNAQ, GNB1, GNG2) => Histamine_Histamine H1 receptor (Homo sapiens) (HRH1) + Guanosine triphosphate_Gαq (Homo sapiens) (GNAQ) + Gβγ (GNB1, GNG2); in Cell Membrane
3. Water + phosphatidylinositol 4,5-bisphosphate => 1,2-diacyl-sn-glycerol + Inositol 1,4,5-trisphosphate; enzyme: 1-phosphatidylinositol 4,5-bisphosphate phosphodiesterase beta-1 (PLCB1); in Cell Membrane

## Regulation
Desloratadine inhibits (-) [Histamine:Histamine H1 receptor]
[Guanosine triphosphate:Gαq] activates (+) Phospholipase C, beta 1
Histamine activates (+) [Histamine H1 receptor:Gαq:Guanosine diphosphate:Gβγ]
1,2-Diacyl-sn-glycerol activates (+) protein kinase C beta
Inositol 1,4,5-trisphosphate activates (+) Inositol 1,4,5-trisphosphate receptor type 1 (ITPR1)
protein kinase C beta activates (+) Nuclear factor NF-kappa-B p105 subunit (NFKB1)
Calcium activates (+) protein kinase C beta

## Linked pathways
Mast Cells Release Histamine via Histamine

## Proteins
Gβ (GNB1, P62873); Protein kinase C beta type (PRKCB, P05771); Inositol 1,4,5-trisphosphate receptor type 1 (ITPR1, Q14643); Guanine nucleotide-binding protein G(q) subunit alpha (GNAQ, P50148); 1-phosphatidylinositol 4,5-bisphosphate phosphodiesterase beta-1 (PLCB1, Q9NQ66); Gγ (GNG2, P59768); Nuclear factor NF-kappa-B p105 subunit (NFKB1, P19838); Histamine H1 receptor (HRH1, P35367)

## Metabolites
1,2-diacyl-sn-glycerol; Calcium; Desloratadine; Guanosine diphosphate; Guanosine triphosphate; Histamine; Inositol 1,4,5-trisphosphate; Water; phosphatidylinositol 4,5-bisphosphate

## References
PMID 22035879, PMID 7913608, PMID 2174351, PMID 11118617, PMID 10760467, PMID 9628581, PMID 27108799, PMID 3095147, PMID 16710414, PMID 10833460, PMID 17974005